Target: CCR10
Class: G protein-coupled receptor
Family: Chemokine receptors
Genes: human CCR10; mouse Ccr10; rat Ccr10

Ligands:
Endogenous: CCL27 [CCL27] (agonist, full agonist, selective; human; PMID 10725697)
Endogenous: CCL28 [CCL28] (agonist, full agonist, selective; human)
BI-6901 (antagonist, selective; pIC50 9.0; human; PMID 27692854)
BI-6901 (antagonist; pIC50 7.6; mouse; PMID 27692854)